MNXR122450: reaction in the MetaNetX namespace

Reaction: 3-O-digalloyl-1,2,4,6-tetra-O-beta-D-galloylglucose + D-glucose = H(+) + 1,2,3,4,6-pentakis-O-galloyl-beta-D-glucose + 1-O-galloyl-beta-D-glucose
Mass and charge balanced.
Compounds:
- 3-O-digalloyl-1,2,4,6-tetra-O-beta-D-galloylglucose (MNXM10072; metacycM:CPD-8954), C48H36O30, charge 0, SMILES O=C(OC[C@H]1O[C@@H](OC(=O)C2=CC(O)=C(O)C(O)=C2)[C@H](OC(=O)C2=CC(O)=C(O)C(O)=C2)[C@@H](OC(=O)C2=CC(O)=C(O)C(OC(=O)C3=CC(O)=C(O)C(O)=C3)=C2)[C@@H]1OC(=O)C1=CC(O)=C(O)C(O)=C1)C1=CC(O)=C(O)C(O)=C1
- D-glucose (MNXM1364061; chebi:4167), C6H12O6, charge 0, SMILES OC[C@H]1OC(O)[C@H](O)[C@@H](O)[C@@H]1O
- H(+) (MNXM1; mnx:PROTON), H, charge 1, SMILES [H+]
- 1,2,3,4,6-pentakis-O-galloyl-beta-D-glucose (MNXM2901; chebi:145902), C41H31O26, charge -1, SMILES O=C(OC[C@H]1O[C@@H](OC(=O)C2=CC(O)=C([O-])C(O)=C2)[C@H](OC(=O)C2=CC(O)=C(O)C(O)=C2)[C@@H](OC(=O)C2=CC(O)=C(O)C(O)=C2)[C@@H]1OC(=O)C1=CC(O)=C(O)C(O)=C1)C1=CC(O)=C(O)C(O)=C1
- 1-O-galloyl-beta-D-glucose (MNXM726679; chebi:15834), C13H16O10, charge 0, SMILES O=C(O[C@@H]1O[C@H](CO)[C@@H](O)[C@H](O)[C@H]1O)C1=CC(O)=C(O)C(O)=C1
EC numbers: 2.3.1

The same reaction in each source database:
- MetaCyc RXN-8722: 1,2,3,4,6-pentagalloylglucose + 1-O-galloyl-beta-D-glucose => 3-O-digalloyl-1,2,4,6-tetra-O-beta-D-galloylglucose + D-glucopyranose
- ModelSEED rxn44850: beta-Glucogallin + Pentagalloyl-beta-D-glucose = D-Glucose + 3-O-digalloyl-1,2,4,6-tetra-O-beta-D-galloylglucose
